Kinetic measurements of one enzymatic reaction
Homo sapiens: sulfinoalanine decarboxylase (EC 4.1.1.29), GADL1 (Q6ZQY3). Source: Role of glutamate decarboxylase-like protein 1 (GADL1) in taurine biosynthesis (PMID 23038267).
  forward direction; tissue liver; cofactor Pyridoxal phosphate; rate law Michaelis-Menten; recombinant; pH 7, 25 °C; concentration(3-Sulfino-L-alanine) 0.0001 to 0.02 M, kcat 1.9 s^-1, Km(3-Sulfino-L-alanine) 0.00114 ± 0.00014 M, kcat/Km(3-Sulfino-L-alanine) 1670 M^-1 s^-1, concentration(unknown compound) 0.04 mg/ml, Vmax 3.85e-05 ± 4.5e-06 mol s^-1 g^-1, concentration(Pyridoxal phosphate) 4e-07 M

Reaction: 3-Sulfino-L-alanine <-> CO2 + Hypotaurine (SABIO-RK)